Organism: Aliivibrio fischeri (strain ATCC 700601 / ES114) (Vibrio fischeri)

Member: Glycogen synthase, gene glgA (VF_A0805), UniProt Q5DZC1, EC 2.4.1.21
  [(1->4)-alpha-D-glucosyl](n) + ADP-alpha-D-glucose = [(1->4)-alpha-D-glucosyl](n+1) + ADP + H(+) [RHEA:18189]
  Function: Synthesizes alpha-1,4-glucan chains using ADP-glucose.
  Evidence for the pathway: by sequence model
Member: 1,4-alpha-glucan branching enzyme GlgB, gene glgB (VF_A0808), UniProt Q5DZB8, EC 2.4.1.18
  Transfers a segment of a (1->4)-alpha-D-glucan chain to a primary hydroxy group in a similar glucan chain.
  Evidence for the pathway: by sequence model
Member: Glucose-1-phosphate adenylyltransferase, gene glgC (VF_A0806), UniProt Q5DZC0, EC 2.7.7.27
  alpha-D-glucose 1-phosphate + ATP + H(+) = ADP-alpha-D-glucose + diphosphate [RHEA:12120]
  Evidence for the pathway: by sequence model

Pathway: glycogen biosynthesis (glycan biosynthesis) in Aliivibrio fischeri (strain ATCC 700601 / ES114) (Vibrio fischeri).
